SFMBT1 (Scm like with four mbt domains 1)
Homo sapiens, PhosphoSitePlus regulatory sites

Protein type: Unknown function
UniProt: Q9UHJ3

Modified sites with a known effect (1):
- P651 hy: NKRIGRPpGGHSNLA | function: protein degradation; ubiquitination | process: carcinogenesis, induced; cell growth, induced | PMID 32023483
